Organism: Shewanella loihica (strain ATCC BAA-1088 / PV-4)

Member: tRNA-cytidine(32) 2-sulfurtransferase, gene ttcA (Shew_1995), UniProt A3QEG3, EC 2.8.1.-
  cytidine(32) in tRNA + S-sulfanyl-L-cysteinyl-[cysteine desulfurase] + AH2 + ATP => 2-thiocytidine(32) in tRNA + L-cysteinyl-[cysteine desulfurase] + A + AMP + diphosphate + H(+) [RHEA:57048]
  Cofactors: Mg(2+), [4Fe-4S] cluster
  Location: Cytoplasm
  Evidence for the pathway: by sequence model

Pathway: tRNA modification in Shewanella loihica (strain ATCC BAA-1088 / PV-4).
